lot (ZFIN:ZDB-GENE-070117-2181)
Organism: Danio rerio
Type: Gene Ontology causal activity model

Annotated activities:
- ZDB-GENE-070117-2181 acts causally upstream of or within central nervous system maturation [PMID 9007242]
- ZDB-GENE-070117-2181 acts causally upstream of or within ventricular system development [PMID 9007242]